OR1J1 (olfactory receptor, family 1, subfamily J, member 1)
Signalling relations curated in SPIKE. Organism: Homo sapiens.

Member of: Olfactory receptors-F1 (family)